A compound

[Properties]
  Formula: C19H22O3
  Exact mass: 298.1569
  Mol weight: 298.38

[Classification]
  Lipids > PK  Polyketides > PK13 Aromatic polyketides > PK1309 Diphenyl ethers, biphenyls, dibenzyls and stilbenes
  Phytochemical compounds > Shikimate / acetate-malonate pathway derived compounds > Stilbenoids > Bibenzyls

The compound described above: Glepidotin C
KEGG compound C10259

[Cross-references]
  CAS: 126026-25-3
  PubChem: 12445
  ChEBI: 5382
  LIPIDMAPS: LMPK13090037
  KNApSAcK: C00002882
  J-GLOBAL: J2.772.114A
